a ganglioside Ac-O-9-GD3 + UDP-N-acetyl-alpha-D-galactosamine = a ganglioside Ac-O-9-GD2 + UDP + H(+)
Rhea reaction RHEA:79579

Left side:
- a ganglioside Ac-O-9-GD3 [α-N-acetyl-9-O-acetylneuraminosyl-(2→8)-α-N-acetylneuraminosyl-(2→3)-β-D-galactosyl-(1→4)-β-D-glucosyl-(1↔1)-ceramide(2−)]: CHEBI:230459; formula C40H61N3O30R2, charge -2; SMILES [1*][C@@H](O)[C@H](CO[C@@H]1O[C@H](CO)[C@@H](O[C@@H]2O[C@H](CO)[C@H](O)[C@H](O[C@]3(C(=O)[O-])C[C@H](O)[C@@H](NC(C)=O)[C@H]([C@H](O)[C@@H](CO)O[C@]4(C(=O)[O-])C[C@H](O)[C@@H](NC(C)=O)[C@H]([C@H](O)[C@H](O)COC(C)=O)O4)O3)[C@H]2O)[C@H](O)[C@H]1O)NC([2*])=O
- UDP-N-acetyl-alpha-D-galactosamine [UDP-N-acetyl-α-D-galactosamine(2−)]: CHEBI:67138; formula C17H25N3O17P2, charge -2; SMILES CC(=O)N[C@H]1[C@@H](OP(=O)([O-])OP(=O)([O-])OC[C@H]2O[C@@H](n3ccc(=O)[nH]c3=O)[C@H](O)[C@@H]2O)O[C@H](CO)[C@H](O)[C@@H]1O
Right side:
- a ganglioside Ac-O-9-GD2 [N-acetyl-β-D-galactosaminyl-(1→4)-(α-N-acetyl-9-O-acetylneuraminosyl-(2→8)-α-N-acetylneuraminosyl-(2→3))-β-D-galactosyl-(1→4)-β-D-glucosyl-(1↔1)-ceramide(2−)]: CHEBI:230467; formula C48H74N4O35R2, charge -2; SMILES [1*][C@@H](O)[C@H](CO[C@@H]1O[C@H](CO)[C@@H](O[C@@H]2O[C@H](CO)[C@H](O[C@@H]3O[C@H](CO)[C@H](O)[C@H](O)[C@H]3NC(C)=O)[C@H](O[C@]3(C(=O)[O-])C[C@H](O)[C@@H](NC(C)=O)[C@H]([C@H](O)[C@@H](CO)O[C@]4(C(=O)[O-])C[C@H](O)[C@@H](NC(C)=O)[C@H]([C@H](O)[C@H](O)COC(C)=O)O4)O3)[C@H]2O)[C@H](O)[C@H]1O)NC([2*])=O
- UDP [UDP(3−)]: CHEBI:58223; formula C9H11N2O12P2, charge -3; SMILES O=c1ccn([C@@H]2O[C@H](COP(=O)([O-])OP(=O)([O-])[O-])[C@@H](O)[C@H]2O)c(=O)[nH]1
- H(+) [hydron]: CHEBI:15378; formula H, charge 1; SMILES [H+]
Reaction SMILES (left to right): [1*][C@@H](O)[C@H](CO[C@@H]1O[C@H](CO)[C@@H](O[C@@H]2O[C@H](CO)[C@H](O)[C@H](O[C@]3(C(=O)[O-])C[C@H](O)[C@@H](NC(C)=O)[C@]([H])([C@H](O)[C@@H](CO)O[C@]4(C(=O)[O-])C[C@H](O)[C@@H](NC(C)=O)[C@]([H])([C@H](O)[C@H](O)COC(C)=O)O4)O3)[C@H]2O)[C@H](O)[C@H]1O)NC([2*])=O.CC(=O)N[C@H]1[C@@H](OP(=O)([O-])OP(=O)([O-])OC[C@H]2O[C@@H](N3C=CC(=O)NC3=O)[C@H](O)[C@@H]2O)O[C@H](CO)[C@H](O)[C@@H]1O>>[1*][C@@H](O)[C@H](CO[C@@H]1O[C@H](CO)[C@@H](O[C@@H]2O[C@H](CO)[C@H](O[C@@H]3O[C@H](CO)[C@H](O)[C@H](O)[C@H]3NC(C)=O)[C@H](O[C@]3(C(=O)[O-])C[C@H](O)[C@@H](NC(C)=O)[C@]([H])([C@H](O)[C@@H](CO)O[C@]4(C(=O)[O-])C[C@H](O)[C@@H](NC(C)=O)[C@]([H])([C@H](O)[C@H](O)COC(C)=O)O4)O3)[C@H]2O)[C@H](O)[C@H]1O)NC([2*])=O.O=C1C=CN([C@@H]2O[C@H](COP(=O)([O-])OP(=O)([O-])[O-])[C@@H](O)[C@H]2O)C(=O)N1.[H+]
Status: preliminary, chemically balanced.
Comment: Both compounds have been experimentally shown but not their conversion. Based on the Beta-1,4 N-acetylgalactosaminyltransferase catalytic activity of enzymes such as B4GALNT1 (Q00973) we infer this reaction takes place.
General form of 1 reaction(s):
- a ganglioside Ac-O-9-GD3(d18:1(4E)) + UDP-N-acetyl-alpha-D-galactosamine = a ganglioside Ac-O-9-GD2(d18:1(4E)) + UDP + H(+) (RHEA:79575)

Literature: PMID:37238697
